pathway: N-Glycan biosynthesis

ModelSEED model template for mycobacteria. Each reaction is followed by the functional roles that bring it into a model.

GDP-mannose + (GlcNAc)2(Man)1(PP-Dol)1 <=> GDP + (GlcNAc)2(Man)2(PP-Dol)1 (rxn31488; gapfilling)
4 H2O + (GlcNAc)2(Man)9(Asn)1 <=> 4 D-Mannose + (GlcNAc)2(Man)5(Asn)1 (rxn31491; gapfilling)
UDP-N-acetylglucosamine + (GlcNAc)2(Man)5(Asn)1 <=> UDP + (GlcNAc)3(Man)5(Asn)1 (rxn31492; gapfilling)
2 H2O + (GlcNAc)3(Man)5(Asn)1 <=> 2 D-Mannose + (GlcNAc)3(Man)3(Asn)1 (rxn31493; gapfilling)
GDP-mannose + (GlcNAc)2(Man)4(PP-Dol)1 <=> GDP + (GlcNAc)2(Man)5(PP-Dol)1 (rxn31715; gapfilling)